hsa-miR-4667-5p
Mus musculus, miRTarBase

Content: experimentally tested microRNA to target interactions; genes are those of the organism named

Weak evidence from HITS-CLIP聽, PMID 24038734 (1):
- Tbc1d13 (TBC1 domain family, member 13)
